Organism: Homo sapiens

Ligands in cell-cell communication lists:
1. Adenosine triphosphate: listed by MEBOCOST, MetaLinksDB; metabolite receptor; metabolite activation; PMID 24335194
2. Uridine triphosphate: listed by MEBOCOST, MetaLinksDB; metabolite receptor; metabolite activation; PMID 24335194
3. NAD: listed by MetaLinksDB; metabolite activation

Receptor: P2RY11
Protein name: P2Y purinoceptor 11